# Protocadherin beta-7 (gene PCDHB7, UniProt Q9Y5E2, HMDBP07897, locus 5q31); also called PCDH-beta-7

Organism: Homo sapiens
Location: Cell membrane; Single-pass type I membrane protein
General function: Involved in calcium ion binding
Specific function: Potential calcium-dependent cell-adhesion protein. May be involved in the establishment and maintenance of specific neuronal connections in the brain
Domains: Cadherin (PF00028), Cadherin_2 (PF08266)

## Associated metabolites
Calcium

## Gene Ontology
Component: cell part; membrane; plasma membrane
Function: ion binding; cation binding; metal ion binding; binding; calcium ion binding
Process: cellular process; cell adhesion; cell-cell adhesion; homophilic cell adhesion

## References
PMID 10380929, PMID 11322959